A drug

Properties
- Formula: C19H20FN3O3. CH4SO3. H2O
- Exact mass: 471.1476
- Mol weight: 471.50

Efficacy
- Antibacterial, Nucleic acid biosynthesis inhibitor

Targets
- DNA gyrase

Class
- Antibacterial
- DG01550  Quinolone
- DG01549  Fluoroquinolone

Name of this drug: Danofloxacin mesilate hydrate (JAN)
KEGG drug D11101

Classification
- Drug groups > Antibacterial > DG01550  Quinolone > DG01549  Fluoroquinolone > DG01227  Danofloxacin

Comment
- Fluoroquinolones
- Chemical structure group: DG01227

Cross-references
- PubChem: 376219025
